# Saquinavir Action Pathway (SMP0125936, PW127508)

Organism: Homo sapiens
Category: Metabolite Pathway / Drug Action

## Summary
Saquinavir is an HIV protease inhibitor used in combination with ritonavir and other antiretroviral agents for the treatment of HIV-1 with advanced immunodeficiency. In 1995 it became the first protease inhibitor approved by the FDA, followed shortly by ritonavir in 1996, and remains in clinical use today due to a relatively benign adverse effect profile as compared to other antiretroviral therapies. While its efficacy was initially limited by exceptionally poor oral bioavailability (approximately 4%), its current indications require the co-administration of ritonavir, that increases the bioavailability and subsequent serum concentrations of saquinavir, thus dramatically improving antiviral activity. The HIV virus binds and penetrates the host cell. Viral RNA is transcribed into viral DNA via reverse transcriptase. Viral DNA enters the host nucleus and is integrated into the host DNA via integrase. The DNA is then transcribed, creating viral mRNA. Viral mRNA is translater into the gag-pol polyprotein. HIV protease is synthesized as part of the Gag-pol polyprotein, where Gag encodes for the capsid and matrix protein to form the outer protein shell, and Pol encodes for the reverse transcriptase and integrase protein to synthesize and incorporate its genome into host cells. HIV-1 protease cleaves the Gag-pol polyprotein into 66 molecular species, including HIV-1 protease, integrase, and reverse transcriptase. Saquinavir inhibits HIV-1 protease. This inhibition prevents the HIV virion from fully maturing and becoming infective. Using the lipid bilayer of the host cell, a virus is formed and released. The inhibition of HIV-1 protease prevents the necessary molecular species from forming, therefore preventing maturation and activation of viral particles. This forms immature, non-infectious viral particles, therefore, Saquinavir prevents the virus from reproducing.

## Compounds and other labels in the diagram
Inhibition; Magnesium; Protein; Reverse Transcriptase; Saquinavir

## References
PMID 23754941, PMID 34861941, PMID 11483925, PMID 19108994, PMID 17849388, PMID 17638694, PMID 19040279, PMID 20660676, PMID 19537723, PMID 11322246, PMID 9297727